Pathway: L-asparagine biosynthesis
Organism: Yersinia enterocolitica serotype O:8 / biotype 1B (strain NCTC 13174 / 8081)

Class: Amino-acid biosynthesis

Sub-pathway: L-asparagine from L-aspartate (ammonia route)
Step 1 of 1: Aspartate--ammonia ligase, gene asnA (YE0003), UniProt A1JHR0, EC 6.3.1.1
  L-aspartate + NH4(+) + ATP = L-asparagine + AMP + diphosphate + H(+) [RHEA:11372]
  Location: Cytoplasm
  Evidence for the pathway: by sequence model
